MNXR111627: R08046

Reaction: 3 NADH + 3 H(+) + 4-amino-2,6-dinitrotoluene = 2,4-diamino-6-nitrotoluene + 3 NAD(+) + 2 H2O
Mass and charge balanced.
Compounds:
- NADH (MNXM10; chebi:57945), C21H27N7O14P2, charge -2, SMILES NC(=O)C1=CN([C@@H]2O[C@H](COP(=O)([O-])OP(=O)([O-])OC[C@H]3O[C@@H](N4C=NC5=C4N=CN=C5N)[C@H](O)[C@@H]3O)[C@@H](O)[C@H]2O)C=CC1
- H(+) (MNXM1; mnx:PROTON), H, charge 1, SMILES [H+]
- 4-amino-2,6-dinitrotoluene (MNXM3497; chebi:77424), C7H7N3O4, charge 0, SMILES CC1=C([N+](=O)[O-])C=C(N)C=C1[N+](=O)[O-]
- 2,4-diamino-6-nitrotoluene (MNXM2914; chebi:19342), C7H9N3O2, charge 0, SMILES CC1=C([N+](=O)[O-])C=C(N)C=C1N
- NAD(+) (MNXM8; chebi:57540), C21H26N7O14P2, charge -1, SMILES NC(=O)C1=CC=C[N+]([C@@H]2O[C@H](COP(=O)([O-])OP(=O)([O-])OC[C@H]3O[C@@H](N4C=NC5=C4N=CN=C5N)[C@H](O)[C@@H]3O)[C@@H](O)[C@H]2O)=C1
- H2O (WATER; mnx:WATER), H2O, charge 0, SMILES [H]O[H]
EC numbers: 1.7.1.-

The same reaction in each source database:
- KEGG R08046: 4-Amino-2,6-dinitrotoluene + 3 NADH + 3 H+ <=> 2,4-Diamino-6-nitrotoluene + 3 NAD+ + 2 H2O
- ModelSEED rxn07836 (R08046): 3 NADH + 3 H+ + 4-Amino-2,6-dinitrotoluene = 2 H2O + 3 NAD + 2,4-Diamino-6-nitrotoluene
